Enzyme: Transferred to 3.4.16.5
EC 3.4.16.3
Class: Hydrolases > Acting on peptide bonds (peptidases) > Serine-type carboxypeptidases

[Comment]
* Transferred entry: tyrosine carboxypeptidase. Now included with EC 3.4.16.5, carboxypeptidase C

[History]
* EC 3.4.16.3 created 1972 as EC 3.4.12.12, transferred 1978 to EC 3.4.16.3, deleted 1992
